MNXR117005: UDP-L-arabinopyranose furanomutase

Reaction: UDP-beta-L-arabinopyranose (MNXM1108369) = UDP-beta-L-arabinofuranose (MNXM731135)
Mass and charge balanced.
Compounds:
- UDP-beta-L-arabinopyranose (MNXM1108369; chebi:61457), C14H20N2O16P2, charge -2, SMILES O=C1C=CN([C@@H]2O[C@H](COP(=O)([O-])OP(=O)([O-])O[C@H]3OC[C@H](O)[C@H](O)[C@H]3O)[C@@H](O)[C@H]2O)C(=O)N1
- UDP-beta-L-arabinofuranose (MNXM731135; chebi:61463), C14H20N2O16P2, charge -2, SMILES O=C1C=CN([C@@H]2O[C@H](COP(=O)([O-])OP(=O)([O-])O[C@H]3O[C@@H](CO)[C@H](O)[C@H]3O)[C@@H](O)[C@H]2O)C(=O)N1
EC numbers: 5.4.99.30 (UDP-arabinopyranose mutase); 5.4.99.9 (UDP-galactopyranose mutase)

The same reaction in each source database:
- KEGG R09009 (UDP-L-arabinopyranose furanomutase): UDP-L-arabinose <=> UDP-L-arabinofuranose
- MetaCyc RXN-11552: UDP-beta-L-arabinofuranose <=> UDP-beta-L-arabinopyranose
- Rhea 28350: UDP-beta-L-arabinofuranose = UDP-beta-L-arabinopyranose
- ModelSEED rxn15898 (UDP-L-arabinopyranose furanomutase; Os03g0599800 protein; Os03g40270 protein; Os07g41360 protein; OsUAM1; OsUAM2; R09009; RGP1; RGP3; UAM1; UAM3; UDP-arabinopyranose mutase; UDP-arabinopyranose pyranomutase): UDP-L-arabinose = UDP-L-arabinofuranose
- ModelSEED rxn21936 (RGP1; Os03g0599800 protein; Os03g40270 protein; Os07g41360 protein; OsUAM1; OsUAM2; RGP3; RXN-11552.g; UAM1; UAM3; UDP-L-arabinopyranose furanomutase; UDP-arabinopyranose mutase; UDP-arabinopyranose pyranomutase): UDP-L-arabinofuranose = UDP-L-arabinose
